TFB2M (transcription factor B2, mitochondrial)
Signalling relations curated in SPIKE. Organism: Homo sapiens.

- Member of: POLRMT:TFB2M complex (complex)
- Interacts with: PHLDA3 (Y2H) [PMID 17145710]